Ortholog: cilia- and flagella-associated protein 54
KEGG ortholog K25553
Symbol: CFAP54

Diseases
* Primary ciliary dyskinesia (H00564)
* Spermatogenic failure (H01282)

Functional classification
* KEGG Orthology (KO) > Brite Hierarchies > Protein families: signaling and cellular processes > Cilium and associated proteins
* Cilium and associated proteins > Motile cilia and associated proteins > Sperm associated proteins

Genes in model organisms
* Homo sapiens (human): CFAP54
* Mus musculus (house mouse): Cfap54
* Rattus norvegicus (rat): Cfap54
* Danio rerio (zebrafish): cfap54

References
* McKenzie CW et al. CFAP54 is required for proper ciliary motility and assembly of the central pair apparatus in mice. Mol Biol Cell 26:3140-9 (2015) PMID:26224312
